ORMDL2: pathway-derived functional interactions
Reactome functional interaction network. Organism: Homo sapiens.

ORMDL2 inhibits (-) [inhibition] SPTLC1, SPTLC2, SPTLC3, SPTSSA, SPTSSB.